# Leptin
Organism: Homo sapiens
Source: NetPath pathway

Members (108):
- ACACA, ACACB, AKT1, ATF1, ATF2, BAD, CD44, CDC42, CDK5, CFL2, CHUK, CISH, CREB1, CRP, CSNK2A1, EGFR, EIF4E, EIF4EBP1, ELK1, EP300, ERBB2, ESR1, FOS, FOXO1, FYN, GAP43, GNAQ, GRB2, GSK3A, GSK3B, HSPB1, HSPB2, IGF1R, IKBKB, IKBKG, IRS1, IRS2, IRS4, ITGB5, JAK1, JAK2, JAK3, JUN, KHDRBS1, LCK, LEP, LEPR, LIMK1, MAP2K1, MAP2K2
- MAP2K3, MAP2K6, MAPK1, MAPK14, MAPK3, MAPK8, MAPKAPK2, MAPT, MMP14, MTOR, NCOA1, NFKB1, NFKBIA, NOS3, PDE3A, PDE3B, PDIA3, PIK3R1, PIK3R2, PLCG1, PLCG2, PRKAA1, PRKAA2, PRKAB1, PRKAB2, PRKCD, PRKCE, PRKCZ, PTEN, PTK2, PTPN1, PTPN11, RAC1, RAF1, REL, RELA, RHOA, ROCK1, ROCK2, RPS6, RPS6KA1, RPS6KA2, RPS6KB1, RUNX2, SH2B1, SHC1, SLC2A4, SOCS2, SOCS3, SOCS7
- SP1, SP3, SRC, STAT1, STAT3, STAT5A, STAT5B, STAT6